Reaction: 2-(1,2-epoxy-1,2-dihydrophenyl)acetyl-CoA = 2-oxepin-2(3H)-ylideneacetyl-CoA
Not balanced or not checked.
Compounds:
- 2-(1,2-epoxy-1,2-dihydrophenyl)acetyl-CoA (MNXM2919; chebi:63458), C29H38N7O18P3S, charge -4, SMILES CC(C)(COP(=O)([O-])OP(=O)([O-])OC[C@H]1O[C@@H](N2C=NC3=C2N=CN=C3N)[C@H](O)[C@@H]1OP(=O)([O-])[O-])[C@@H](O)C(=O)NCCC(=O)NCCSC(=O)CC12C=CC=CC1O2
- 2-oxepin-2(3H)-ylideneacetyl-CoA (MNXM733467; biggM:2oxpaccoa)

The same reaction in each source database:
- BiGG: 2-oxepin-2(3H)-ylideneacetyl-CoA = Ring 1,2-epoxyphenylacetyl-CoA

Names: Ring 1,2-epoxyphenylacetyl-CoA isomerase (oxepin-CoA forming)

Source identifiers: BiGG REPHACCOAI
MetaNetX MNXR103993
